hsa-miR-34a-3p
Mus musculus, miRTarBase

Content: experimentally tested microRNA to target interactions; genes are those of the organism named

Repressed targets with strong evidence (1):
- Satb2 (special AT-rich sequence binding protein 2): Luciferase reporter assay, qRT-PCR, In situ hybridization; PMID 33787491
